Relations between molecules in a Homo sapiens pathway from NCI Pathway Interaction Database.
The pairs below are inferred automatically from reactions and complexes. Any citations are for those, not for the pair itself.

- Ca ++ affects MAPK1, MAPK3 [PMID 1330321, 7898932, 7992057, 8223433, 8226933, 8248196 and 72 more].
- GTP affects MAPK1, MAPK3 [PMID 1330321, 7898932, 7992057, 8223433, 8226933, 8248196 and 68 more].
- sphingosine 1-phosphate affects MAPK1, MAPK3 [PMID 1330321, 7898932, 7992057, 8223433, 8226933, 8248196 and 71 more]; RAC1 [PMID 7627555, 9808620, 9854026, 9860979, 10640397, 10727406 and 50 more].
- ABL1 changes the state of RAC1 [PMID 7627555, 9808620, 9860979, 10727406, 11257116, 11335711 and 41 more].
- ARHGAP32 changes the state of CDC42 [PMID 7479768, 7673236, 8021274, 8537347, 8649427, 9268338 and 64 more]; RAC1 [PMID 1903516, 7479768, 7673236, 7835339, 8021274, 8288572 and 76 more]; RHOA [PMID 7479768, 7673236, 8021274, 8537347, 8649427, 9305890 and 76 more].
- BDNF changes the state of CDC42 [PMID 1429634, 1439791, 1956381, 8798610, 8969170, 10523665 and 44 more]; CRK, CRKL [PMID 11278445]; FRS2 [PMID 7657612, 8155326, 8226808, 9182757, 9632781, 10092678 and 5 more]; FRS3 [PMID 7657612, 8155326, 8226808, 9182757, 9632781, 10092678 and 3 more]; GAB1 [PMID 1374684, 1381348, 2466336, 2833705, 7543144, 7624799 and 115 more]; GRB2 [PMID 1374684, 1381348, 2466336, 2833705, 7543144, 7624799 and 140 more]; KIDINS220 [PMID 11150334, 15167895, 16284401]; PLCG1 [PMID 1374684, 1381348, 1656221, 1831195, 2466336, 2833705 and 156 more]; PTPN11 [PMID 9632781, 11278445, 16697063]; RAP1A, RAP1B [PMID 11278445, 11466412, 15167895, 16284401, 17003042]; RIT1 [PMID 15632082]; RIT2 [PMID 16157584]; SHC1 [PMID 1374684, 1381348, 1604323, 2466336, 2833705, 7543144 and 137 more]; SHC2, SHC3 [PMID 12006576]; SOS1 [PMID 1374684, 1381348, 2466336, 2833705, 7543144, 7624799 and 137 more].
- CRK changes the state of RAC1 [PMID 7479768, 7627555, 7721814, 7753201, 8643598, 8810315 and 157 more]; RAP1A, RAP1B [PMID 10753869, 10976102, 11278445, 11466412, 12006644, 12475948 and 9 more].
- CRKL changes the state of RAP1A [PMID 9560161, 10657627, 10753869, 11124936, 11278445, 11466412 and 9 more]; RAP1B [PMID 10657627, 10753869, 11278445, 11466412, 12006644, 12585966 and 7 more].
- DNM1 changes the state of GIPC1, RGS19 [PMID 11251075, 16187212]; NGF, NTRK1 [PMID 11251075, 15040446, 16187212].
- DOCK1 changes the state of RAC1 [PMID 7479768, 7627555, 7721814, 7753201, 7980444, 8276860 and 206 more].
- DYNLT1 changes the state of BDNF, GIPC1, NTRK2 [PMID 11251075, 15122257, 16187212]; NGF, NTRK1, RGS19 [PMID 11251075, 16187212].
- EHD4 changes the state of BDNF, NGF, NTF3, NTF4, NTRK1, NTRK2, NTRK3 [PMID 15917464].
- ELMO1 changes the state of RAC1 [PMID 7479768, 7627555, 7721814, 7753201, 7980444, 8276860 and 200 more].
- FRS2 changes the state of HRAS, KRAS, NRAS [PMID 1371879, 1377053, 1569084, 1604323, 1721591, 1898771 and 110 more]; RAP1A [PMID 9560161, 11278445, 11466412, 15167895, 16284401, 17003042]; RAP1B [PMID 11278445, 11466412, 15167895, 16284401, 17003042].
- FRS3 changes the state of HRAS, KRAS, NRAS [PMID 1371879, 1377053, 1569084, 1604323, 1721591, 1898771 and 110 more]; RAP1A, RAP1B [PMID 11278445, 11466412, 15167895, 16284401, 17003042].
- GAB1 changes the state of RAC1 [PMID 1374684, 1381348, 1652056, 2466336, 2833705, 7479768 and 354 more].
- GAB2 changes the state of HRAS [PMID 1460037, 1532814, 1549362, 1604323, 1652056, 2116237 and 74 more]; KRAS [PMID 1460037, 1532814, 1604323, 7898932, 8223433, 8479536 and 18 more]; NRAS [PMID 1460037, 1532814, 1604323, 7898932, 8223433, 8479536 and 14 more]; RAC1 [PMID 1374684, 1381348, 1652056, 2466336, 2833705, 7543144 and 194 more]; RAP1A, RAP1B [PMID 11278445, 11466412, 15167895, 16284401, 17003042].
- GRB2 changes the state of HRAS [PMID 1371879, 1377053, 1379346, 1460037, 1532814, 1549362 and 247 more]; KRAS [PMID 1371879, 1377053, 1460037, 1532814, 1569084, 1604323 and 143 more]; MAP2K1 [PMID 1330321, 7731720, 7760801, 7935374, 7992057, 8248196 and 21 more]; NRAS [PMID 1371879, 1377053, 1379346, 1460037, 1532814, 1569084 and 142 more]; RAC1 [PMID 1372019, 1374684, 1381348, 1652056, 2466336, 2833705 and 328 more].
- Each of HRAS, KRAS, NRAS changes the state of RAC1 [PMID 1652056, 7627555, 7982920, 8052307, 9029085, 9307042 and 67 more].
- KIDINS220 changes the state of RAP1A, RAP1B [PMID 11278445, 11466412, 15167895, 16284401, 17003042].
- MAGED1 changes the state of NGF [PMID 1280261, 1849459, 1850549, 1850821, 7510697, 8155326 and 8 more].
- MAP2K1 changes the state of MAPK1 [PMID 1330321, 1381507, 3287375, 7559390, 7651428, 7898932 and 983 more]; MAPK3 [PMID 1330321, 1381507, 1835084, 3287375, 7535768, 7559390 and 1109 more].
- MCF2L changes the state of CDC42 [PMID 1429634, 1439791, 1956381, 7479768, 7721814, 7753201 and 119 more].
- NGF changes the state of CDC42 [PMID 10364236, 10766830, 12446789, 12730217, 17533154]; CRK, CRKL [PMID 11278445]; FRS2, FRS3 [PMID 7657612, 8155326, 8226808, 9182757, 9632781, 10092678 and 3 more]; GRB2, SOS1 [PMID 9182757, 9356464, 9856458, 16697063]; KIDINS220 [PMID 11150334, 15167895, 16284401]; PLCG1 [PMID 1831195, 7510697, 7657612, 8106527, 8155326, 8226808 and 3 more]; PTPN11 [PMID 9632781, 11278445, 16697063]; RAC1 [PMID 10364236, 10766830, 11756498, 12446789, 12730217, 17533154]; RHOA [PMID 10364236, 10595511, 10766830, 12446789, 12682012, 12730217 and 1 more]; RHOG [PMID 12879077]; RIT1 [PMID 15632082]; RIT2 [PMID 16157584]; SHC1 [PMID 1604323, 7657612, 8155326, 8226808, 8384556, 9356464 and 5 more]; SHC2, SHC3 [PMID 12006576].
- NGFR changes the state of NGF [PMID 1280261, 1849459, 1850549, 1850821, 7510697, 8155326 and 8 more]; NTF3 [PMID 7972023, 8356095, 9927421, 10207144, 11150291]; NTF4 [PMID 1375038, 9927421].
- Each of NTF3, NTRK3 changes the state of CRK, CRKL [PMID 11278445]; FRS2, FRS3 [PMID 7657612, 8155326, 8226808, 9182757, 9632781, 10092678 and 3 more]; GAB1 [PMID 1374684, 1381348, 2466336, 2833705, 7543144, 7624799 and 115 more]; GRB2 [PMID 1374684, 1381348, 2466336, 2833705, 7543144, 7624799 and 140 more]; HRAS, KRAS, NRAS [PMID 1371879, 1377053, 1569084, 1721591, 1898771, 7637786 and 96 more]; KIDINS220 [PMID 11150334, 15167895, 16284401]; PLCG1 [PMID 1374684, 1381348, 1656221, 1831195, 2466336, 2833705 and 153 more]; PTPN11 [PMID 9632781, 11278445, 16697063]; RIT1 [PMID 15632082]; RIT2 [PMID 16157584]; SHC1 [PMID 1374684, 1381348, 1604323, 2466336, 2833705, 7543144 and 137 more]; SOS1 [PMID 1374684, 1381348, 2466336, 2833705, 7543144, 7624799 and 137 more]; TIAM1 [PMID 16203995].
- NTF4 changes the state of CRK, CRKL [PMID 11278445]; FRS2 [PMID 7657612, 8155326, 8226808, 9182757, 9632781, 10092678 and 5 more]; FRS3 [PMID 7657612, 8155326, 8226808, 9182757, 9632781, 10092678 and 3 more]; GAB1 [PMID 1374684, 1381348, 2466336, 2833705, 7543144, 7624799 and 115 more]; GRB2 [PMID 1374684, 1381348, 2466336, 2833705, 7543144, 7624799 and 140 more]; KIDINS220 [PMID 11150334, 15167895, 16284401]; PLCG1 [PMID 1374684, 1381348, 1656221, 1831195, 2466336, 2833705 and 156 more]; PTPN11 [PMID 9632781, 11278445, 16697063]; RIT1 [PMID 15632082]; RIT2 [PMID 16157584]; SHC1 [PMID 1374684, 1381348, 1604323, 2466336, 2833705, 7543144 and 136 more]; SOS1 [PMID 1374684, 1381348, 2466336, 2833705, 7543144, 7624799 and 137 more].
- NTRK1 changes the state of CDC42, RAC1, RHOA [PMID 10364236, 10766830, 12446789, 12730217, 17533154]; CRK, CRKL [PMID 11278445]; FRS2, FRS3 [PMID 7657612, 8155326, 8226808, 9182757, 9632781, 10092678 and 3 more]; GRB2, SOS1 [PMID 9182757, 9356464, 9856458, 16697063]; KIDINS220 [PMID 11150334, 15167895, 16284401]; PLCG1 [PMID 1831195, 7510697, 7657612, 8106527, 8155326, 8226808 and 104 more]; PTPN11 [PMID 9632781, 11278445, 16697063]; RHOG [PMID 12879077]; RIT1 [PMID 15632082]; RIT2 [PMID 16157584]; SHC1 [PMID 1604323, 7657612, 8155326, 8226808, 8384556, 9121430 and 18 more]; SHC2 [PMID 11399424, 12006576]; SHC3 [PMID 11399424, 11791173, 12006576, 16126371].
- NTRK2 changes the state of CDC42 [PMID 1429634, 1439791, 1956381, 8798610, 8969170, 10523665 and 44 more]; CRK, CRKL [PMID 11278445]; FRS2 [PMID 7657612, 8155326, 8226808, 9182757, 9632781, 10092678 and 5 more]; FRS3 [PMID 7657612, 8155326, 8226808, 9182757, 9632781, 10092678 and 3 more]; GAB1 [PMID 1374684, 1381348, 2466336, 2833705, 7543144, 7624799 and 115 more]; GRB2 [PMID 1374684, 1381348, 2466336, 2833705, 7543144, 7624799 and 140 more]; KIDINS220 [PMID 11150334, 15167895, 16284401]; PLCG1 [PMID 1374684, 1381348, 1656221, 1831195, 2466336, 2833705 and 156 more]; PTPN11 [PMID 9632781, 11278445, 16697063]; RAP1A, RAP1B [PMID 11278445, 11466412, 15167895, 16284401, 17003042]; RIT1 [PMID 15632082]; RIT2 [PMID 16157584]; SHC1 [PMID 1374684, 1381348, 1604323, 2466336, 2833705, 7543144 and 137 more]; SHC2 [PMID 12006576]; SHC3 [PMID 11791173, 12006576, 16126371]; SOS1 [PMID 1374684, 1381348, 2466336, 2833705, 7543144, 7624799 and 137 more].
- PIK3CA changes the state of NGF, NTRK1 [PMID 11027277]; RAC1 [PMID 1374684, 1381348, 1652056, 2466336, 2833705, 7543144 and 277 more].
- PIK3R1 changes the state of NGF, NTRK1 [PMID 11027277]; RAC1 [PMID 1372019, 1374684, 1381348, 1652056, 2466336, 2833705 and 351 more].
- PLCG1 changes the state of CDC42 [PMID 1429634, 1439791, 1956381, 8798610, 8969170, 10523665 and 44 more].
- PTPN11 changes the state of HRAS [PMID 1371879, 1377053, 1549362, 1569084, 1604323, 1652056 and 177 more]; KRAS [PMID 1371879, 1377053, 1569084, 1604323, 1721591, 1898771 and 122 more]; NRAS [PMID 1371879, 1377053, 1569084, 1604323, 1721591, 1898771 and 118 more]; RAC1 [PMID 1374684, 1381348, 1652056, 2466336, 2833705, 7543144 and 194 more]; RAP1A, RAP1B [PMID 11278445, 11466412, 15167895, 16284401, 17003042].
- RAP1A changes the state of MAPK1, MAPK3 [PMID 1330321, 3287375, 7898932, 7992057, 8223433, 8226933 and 102 more].
- RAPGEF1 changes the state of RAP1A [PMID 9560161, 10657627, 10753869, 10976102, 11114738, 11124936 and 21 more]; RAP1B [PMID 10657627, 10753869, 10976102, 11114738, 11278445, 11466412 and 19 more].
- RASA1 changes the state of HRAS [PMID 1460037, 1532814, 1549362, 1604323, 1645724, 2116237 and 62 more]; KRAS [PMID 1460037, 1532814, 1604323, 1645724, 2122974, 7925272 and 15 more]; NRAS [PMID 1460037, 1532814, 1604323, 1645724, 1904555, 2122974 and 16 more].
- RASGRF1 changes the state of HRAS [PMID 1371879, 1377053, 1379346, 1569084, 1604323, 1721591 and 135 more]; KRAS [PMID 1371879, 1377053, 1569084, 1604323, 1721591, 1898771 and 110 more]; NRAS [PMID 1371879, 1377053, 1379346, 1569084, 1604323, 1721591 and 118 more]; RAC1 [PMID 7627555, 7753201, 7980444, 8276860, 8297393, 8352776 and 99 more].
- RHOA changes the state of MAPK1, MAPK3 [PMID 1330321, 7898932, 7992057, 8223433, 8226933, 8248196 and 70 more].
- RHOG changes the state of RAC1 [PMID 1374684, 1381348, 2466336, 2833705, 7543144, 7624799 and 167 more].
- SHC1 changes the state of HRAS [PMID 1371879, 1377053, 1379346, 1460037, 1532814, 1549362 and 245 more]; KRAS [PMID 1371879, 1377053, 1460037, 1532814, 1569084, 1604323 and 135 more]; MAP2K1 [PMID 1330321, 7731720, 7760801, 7935374, 7992057, 8248196 and 21 more]; NRAS [PMID 1371879, 1377053, 1460037, 1532814, 1569084, 1604323 and 131 more]; RAC1 [PMID 1374684, 1381348, 1652056, 2466336, 2833705, 7543144 and 210 more].
- SOS1 changes the state of HRAS [PMID 1371879, 1377053, 1379346, 1460037, 1532814, 1549362 and 261 more]; KRAS [PMID 1371879, 1377053, 1460037, 1532814, 1569084, 1604323 and 153 more]; MAP2K1 [PMID 7760801, 7935374, 8394352, 8631303, 9560161, 9765155 and 5 more]; NRAS [PMID 1371879, 1377053, 1460037, 1532814, 1569084, 1604323 and 150 more]; RAC1 [PMID 1374684, 1381348, 1652056, 2466336, 2833705, 7479768 and 369 more].
- TIAM1 changes the state of RAC1 [PMID 7479768, 7627555, 7721814, 7753201, 7980444, 8276860 and 220 more].
- Each of BDNF, NTF4, NTRK2 controls phosphorylation of FRS2, FRS3, SHC1 [PMID 7657612, 8155326, 8226808, 10092678, 10629055, 16697063]; GAB1 [PMID 9356464]; PLCG1 [PMID 1831195, 7510697, 7657612, 8106527, 8155326, 8226808 and 3 more]; RASA1 [PMID 1604323, 8155326, 8384556]; STAT3 [PMID 16611639].
- GAB1 controls phosphorylation of MAP2K1 [PMID 7935374, 8394352, 8631303, 9560161, 9765155, 10330161 and 2 more].
- GRB2 controls phosphorylation of MAP2K1 [PMID 1330321, 7731720, 7935374, 7992057, 8248196, 8394352 and 18 more]; MAPK1, MAPK3 [PMID 1330321, 7898932, 7992057, 8223433, 8226933, 8248196 and 72 more].
- MAGED1 controls phosphorylation of NTRK1 [PMID 1280261, 1849459, 1850549, 1850821, 7510697, 8155326 and 8 more].
- MAP2K1 controls phosphorylation of MAPK1 [PMID 1330321, 1381507, 7559390, 7651428, 7898932, 7992057 and 938 more]; MAPK3 [PMID 1330321, 1381507, 1835084, 7535768, 7559390, 7651428 and 1060 more].
- Each of MATK, RAP1A, RHOA controls phosphorylation of MAPK1, MAPK3 [PMID 1330321, 7898932, 7992057, 8223433, 8226933, 8248196 and 68 more].
- NGF controls phosphorylation of DNAJA3 [PMID 15753086]; FRS2, FRS3 [PMID 7657612, 8155326, 8226808, 10092678, 10629055, 16697063]; GAB1 [PMID 9356464]; MAPK1, MAPK3 [PMID 1330321, 7898932, 7992057, 8223433, 8226933, 8248196 and 68 more]; PLCG1 [PMID 1831195, 7510697, 7657612, 8106527, 8155326, 8226808 and 3 more]; RASA1 [PMID 1604323, 8155326, 8384556]; RASGRF1 [PMID 10691301, 15513915]; SHC1 [PMID 7657612, 8155326, 8226808, 10092678, 10629055, 11312266 and 1 more]; STAT3 [PMID 16611639, 25729923].
- NGFR controls phosphorylation of NTRK1 [PMID 1280261, 1849459, 1850549, 1850821, 7510697, 7972023 and 11 more]; NTRK2 [PMID 1375038, 9927421, 10207144].
- Each of NTF3, NTRK3 controls phosphorylation of FRS2, FRS3, SHC1 [PMID 7657612, 8155326, 8226808, 10092678, 10629055, 16697063]; GAB1 [PMID 9356464]; MCF2L [PMID 15758069]; PLCG1 [PMID 1831195, 7510697, 7657612, 8106527, 8155326, 8226808 and 3 more]; RASA1 [PMID 1604323, 8155326, 8384556]; STAT3 [PMID 16611639].
- NTRK1 controls phosphorylation of DNAJA3 [PMID 15753086]; FRS2, FRS3 [PMID 7657612, 8155326, 8226808, 10092678, 10629055, 16697063]; GAB1 [PMID 9356464]; MAPK1, MAPK3 [PMID 1330321, 7898932, 7992057, 8223433, 8226933, 8248196 and 68 more]; PLCG1 [PMID 1831195, 7510697, 7657612, 8106527, 8155326, 8226808 and 104 more]; RASA1 [PMID 1604323, 8155326, 8384556]; RASGRF1 [PMID 10691301, 15513915]; SHC1 [PMID 7657612, 8155326, 8226808, 9121430, 9566877, 9710204 and 14 more]; STAT3 [PMID 8626374, 9153303, 9305919, 9724754, 10521505, 10542198 and 404 more].
- SHC1 controls phosphorylation of MAP2K1 [PMID 1330321, 7731720, 7935374, 7992057, 8248196, 8394352 and 18 more]; MAPK1, MAPK3 [PMID 1330321, 7898932, 7992057, 8223433, 8226933, 8248196 and 68 more].
- SOS1 controls phosphorylation of MAP2K1 [PMID 7935374, 8394352, 8631303, 9560161, 9765155, 10330161 and 2 more]; MAPK1, MAPK3 [PMID 1330321, 7898932, 7992057, 8223433, 8226933, 8248196 and 68 more].
- Each of BDNF, NTRK2 controls transport of GAB1 [PMID 9356464]; RAP1A, RAP1B [PMID 11278445, 11466412, 15167895, 16284401, 17003042].
- Each of CRK, CRKL, FRS2, FRS3, GAB2, KIDINS220, PTPN11, RAPGEF1 controls transport of RAP1A, RAP1B [PMID 11278445, 11466412, 15167895, 16284401, 17003042].
- DNM1 controls transport of GIPC1, NGF, NTRK1, RGS19 [PMID 11251075, 16187212].
- DYNLT1 controls transport of BDNF, GIPC1, NTRK2 [PMID 11251075, 15122257, 16187212]; NGF, NTRK1, RGS19 [PMID 11251075, 16187212].
- EHD4 controls transport of BDNF, NGF, NTF3, NTF4, NTRK1, NTRK2, NTRK3 [PMID 15917464].
- MAGED1 controls transport of NGF [PMID 1280261, 1849459, 1850549, 1850821, 7510697, 8155326 and 8 more].
- Each of NGF, NTF3, NTF4, NTRK1, NTRK3 controls transport of GAB1 [PMID 9356464].
- NGFR controls transport of NGF [PMID 1280261, 1849459, 1850549, 1850821, 7510697, 8155326 and 8 more]; NTF3 [PMID 7972023, 8356095, 10207144, 11150291]; NTRK2 [PMID 1375038, 9927421, 10207144].
- Each of PIK3CA, PIK3R1 controls transport of NGF, NTRK1 [PMID 11027277].
- STAT3 controls expression of CCND1 [PMID 7898939, 9874564, 10867011, 11120780, 11404481, 12600988 and 21 more].
- Found in complexes with one another: NGF, NTRK1, PRKCI, SQSTM1 [PMID 10490030, 12813044].
- Found in complexes with one another: GIPC1, NGF, NTRK1, RGS19 [PMID 11251075].
- Found in complexes with one another: NGF, NTRK1, PRKCZ, SQSTM1 [PMID 15870274].
- Found in complexes with one another: ARHGAP32, NGF, NTRK1.
- Found in complexes with one another: FAIM, NGF, NTRK1.
- Found in complexes with one another: MATK, NGF, NTRK1.
- Found in complexes with one another: NEDD4L, NGF, NTRK1.
- Found in complexes with one another: ABL1, NTRK1.
- Found in complexes with one another: NTF3, NTRK1.
- Found in complexes with one another: GAB1, GRB2, PIK3CA, PIK3R1, SHC1, SOS1 [PMID 7556090, 8112292, 9489702, 9716598, 10372961, 10508235 and 17 more].
- Found in complexes with one another: FRS2, GRB2, PTPN11, SOS1 [PMID 8943348, 15689573].
- Found in complexes with one another: FRS3, GRB2, PTPN11, SOS1 [PMID 15689573].
- Found in complexes with one another: GRB2, SHC2 [PMID 11377828, 16621671].
- Found in complexes with one another: GRB2, SHC3 [PMID 11377828, 16621671].
- Found in complexes with one another: HRAS, PIK3CA, PIK3R1 [PMID 15689573].
- Found in complexes with one another: KRAS, PIK3CA, PIK3R1 [PMID 15689573].
- Found in complexes with one another: NRAS, PIK3CA, PIK3R1 [PMID 15689573].
- Found in complexes with one another: CRK, FRS2, GAB2, PTPN11, RAPGEF1 [PMID 9546424, 9564038, 11114738].
- Found in complexes with one another: CRKL, FRS2, GAB2, PTPN11, RAPGEF1 [PMID 9546424, 11114738, 11804588].
- Found in complexes with one another: CRK, FRS3, GAB2, RAPGEF1.
- Found in complexes with one another: CRKL, FRS3.
- Found in complexes with one another: CRKL, KIDINS220, RAPGEF1.
- Found in complexes with one another: RASA1, SHC1.
- Found in complexes with one another: BDNF, GIPC1, NTRK2.
- Found in complexes with one another: NTF3, NTRK2.
- Found in complexes with one another: NTF4, NTRK2.
- Found in complexes with one another: HRAS, TIAM1.
- Found in complexes with one another: KRAS, TIAM1.
- Found in complexes with one another: NRAS, TIAM1.
- Found in complexes with one another: NTF3, NTRK3.
- Found in complexes with one another: DOCK1, ELMO1, RHOG [PMID 12134158, 16025104].
- Found in complexes with one another: ACKR1, RHOG.

Genes (63): ABL1, ACKR1, ARHGAP32, BDNF, CCND1, CDC42, CRK, CRKL, DNAJA3, DNM1, DOCK1, DYNLT1, EHD4, ELMO1, FAIM, FRS2, FRS3, GAB1, GAB2, GIPC1, GRB2, HRAS, KIDINS220, KRAS, MAGED1, MAP2K1, MAPK1, MAPK3, MATK, MCF2L, NEDD4L, NGF, NGFR, NRAS, NTF3, NTF4, NTRK1, NTRK2, NTRK3, PIK3CA, PIK3R1, PLCG1, PRKCI, PRKCZ, PTPN11, RAC1, RAP1A, RAP1B, RAPGEF1, RASA1, RASGRF1, RGS19, RHOA, RHOG, RIT1, RIT2, SHC1, SHC2, SHC3, SOS1, SQSTM1, STAT3, TIAM1
Small molecules (3): Ca ++; GTP; sphingosine 1-phosphate

Pathway: Neurotrophic factor-mediated Trk receptor signaling